iECABU_c1320: Tryptophan metabolism
Organism: Escherichia coli ABU 83972
1 reaction and 1 gene.

1. Tryptophan transaminase (TRPTA), EC 2.6.1.27
   2-Oxoglutarate + L-Tryptophan ⇌ L-Glutamate + Indolepyruvate C11H8NO3  (cytosol)
   Genes: tyrB